GRM2
Type: protein
Organism: Homo sapiens
Identifier: Q14416
Protein name: Metabotropic glutamate receptor 2

Curated causal relations that act on it:
1. (1R,4S,5S,6S)-4-amino-2,2-dioxo-2$l^{6}-thiabicyclo[3.1.0]hexane-4,6-dicarboxylic acid (chemical) up-regulates GRM2 by chemical activation.
  Evidence (Other; Homo sapiens; Selleck)
2. glutamic acid (small molecule) up-regulates the activity of GRM2 by chemical activation.
  Evidence (PMID 25042998; Homo sapiens): Metabotropic glutamate receptors are class C G-protein-coupled receptors which respond to the neurotransmitter glutamate